Automatic matches of the figure's words to Homo sapiens gene names (unchecked): ACADS, C5, C3, PTEN

Caption: Metabolic profiling of intracellular metabolites involved in branched-chain amino acid catabolism. LC-MS data revealed the changes of metabolite levels in DU-145 cells which were transfected with PTEN siRNAs for 48 h. The blue-labeled metabolites in upper graph were significantly altered in the branched-chain amino acid catabolism pathway. ACAD8, isobutyryl-CoA dehydrogenase; BCKDHA, 2-oxoisovalerate dehydrogenase E1 component alpha subunit; DBT, 2-oxoisovalerate dehydrogenase E2 component (dihydrolipoyl transacylase); echA, enoyl-CoA hydratase; HADH, 3-hydroxyacyl-CoA dehydrogenase; HIBCH, 3-hydroxyisobutyryl-CoA hydrolase; IVD, isovaleryl-CoA dehydrogenase; mmsA, malonate-semialdehyde dehydrogenase (acetylating); mmsB, 3-hydroxyisobutyrate dehydrogenase; vdh, valine dehydrogenase (NAD+); vorA, 2-oxoisovalerate ferredoxin oxidoreductase, alpha subunit; C5OH, hydroxyisovaleryl-carnitine; C5, methylbutanoyl-carnitine; C3, propanoyl-carnitine. *P<0.05 vs. cells transfected with control siRNA.
Paper: Effect of PTEN loss on metabolic reprogramming in prostate cancer cells. Xin Zhou, et al. Oncol Lett. 2019 Mar;17(3):2856-2866. PMC6386093, F5
Pathway figure: Metabolic profiling of intracellular metabolites involved in branched-chain amino acid catabolism
